MNXR136120: fatty-acyl-ACP mitochondrial transport

Reaction: Hexadecenoyl-ACP (MNXM162372) [side 1] = Hexadecenoyl-ACP (MNXM162372) [side 2]
Mass and charge balanced. Transport between compartments.
Compounds:
- Hexadecenoyl-ACP (MNXM162372; seedM:cpd15239)

The same reaction in each source database:
- ModelSEED rxn09759 (fatty-acyl-ACP mitochondrial transport; FA161ACPtm; fatty-acyl-ACP transport): Hexadecenoyl-ACP [outside] = Hexadecenoyl-ACP [inside]
